Automatic matches of the figure's words to Homo sapiens gene names (unchecked): CUL2, VHL, PDGFB, CDA, F2, LPA, RHOD, RND1, RHOA, FES, RAD1

Caption: KEGG maps analysis. The figure displays two examples of differentially regulated KEGG Pathways: Pathway in cancer (upper map) and Axon Guidance (lower map). The differentially expressed genes (DEGs) are mapped in blue for mAEC and in red for eAEC cells.
Paper: Transcriptomic and computational analysis identified LPA metabolism, KLHL14 and KCNE3 as novel regulators of Epithelial-Mesenchymal Transition. V. Di Lollo, et al. Sci Rep. 2020;10:4180. PMC7060278, F4
Pathway figure: KEGG maps analysis
